MNXR113251: CTP:farnesyl-phosphate phosphotransferase

Reaction: CDP (MNXM1102191) + (2E,6E)-farnesyl diphosphate (MNXM1363833) = CTP (MNXM1103718) + (2E,6E)-farnesyl phosphate (MNXM4974)
Mass and charge balanced.
Compounds:
- CDP (MNXM1102191; chebi:58069), C9H12N3O11P2, charge -3, SMILES NC1=NC(=O)N([C@@H]2O[C@H](COP(=O)([O-])OP(=O)([O-])[O-])[C@@H](O)[C@H]2O)C=C1
- (2E,6E)-farnesyl diphosphate (MNXM1363833; chebi:175763), C15H25O7P2, charge -3, SMILES CC(C)=CCC/C(C)=C/CC/C(C)=C/COP(=O)([O-])OP(=O)([O-])[O-]
- CTP (MNXM1103718; chebi:37563), C9H12N3O14P3, charge -4, SMILES NC1=NC(=O)N([C@@H]2O[C@H](COP(=O)([O-])OP(=O)([O-])OP(=O)([O-])[O-])[C@@H](O)[C@H]2O)C=C1
- (2E,6E)-farnesyl phosphate (MNXM4974; chebi:88226), C15H25O4P, charge -2, SMILES CC(C)=CCC/C(C)=C/CC/C(C)=C/COP(=O)([O-])[O-]
EC numbers: 2.7.4.-; 2.7.4.32 (farnesyl phosphate kinase)

The same reaction in each source database:
- KEGG R09850 (CTP:farnesyl-phosphate phosphotransferase): trans,trans-Farnesyl phosphate + CTP <=> trans,trans-Farnesyl diphosphate + CDP
- MetaCyc RXN-11626: (2E,6E)-farnesyl phosphate + CTP => (2E,6E)-farnesyl diphosphate + CDP
- Rhea 51684: (2E,6E)-farnesyl phosphate + CTP = CDP + (2E,6E)-farnesyl diphosphate
- ModelSEED rxn16691 (CTP:farnesyl-phosphate phosphotransferase; R09850): CTP + H+ + trans,trans-Farnesyl phosphate = CDP + Farnesyldiphosphate
